SynGO synapse annotation of Htr2a
GO-CAM causal activity model. Organism: Rattus norvegicus.
Rationale: Using immunocytochemistry and electron microscopy, the referenced study established that in the rat prelimbic prefrontal cortex, most 5-HT2a receptors are located within postsynaptic structures, predominantly on proximal and distal dendritic shafts. 5-HT2a receptor immunoreactivity was observed in 325 identifiable structures. Of these, 73% were postsynaptic profiles that were composed of either dendritic shafts (58%) or dendritic spine heads and necks (42%). 21/11/2017 Pim - Based on the known transmembrane topology of the protein, the "integral component of ... membrane" term was chosen.. Experimental description: Four naive adult male Sprague-Dawley rats (Hilltop Laboratory Animals, Scottsdale, PA, USA) were used...

Annotated activities:
1. activity of Htr2a [PMID 12535944]
   occurs in: postsynaptic membrane (part of neocortex) [PMID 12535944]

Gene products: Htr2a